Organism: Escherichia coli O6:K15:H31 (strain 536 / UPEC)

Member: Bifunctional protein FolD, gene folD (ECP_0590), UniProt Q0TKB2, EC 1.5.1.5, 3.5.4.9
  (6R)-5,10-methylene-5,6,7,8-tetrahydrofolate + NADP(+) = (6R)-5,10-methenyltetrahydrofolate + NADPH [RHEA:22812]
  (6R)-5,10-methenyltetrahydrofolate + H2O = (6R)-10-formyltetrahydrofolate + H(+) [RHEA:23700]
  Function: Catalyzes the oxidation of 5,10-methylenetetrahydrofolate to 5,10-methenyltetrahydrofolate and then the hydrolysis of 5,10-methenyltetrahydrofolate to 10-formyltetrahydrofolate.
  Evidence for the pathway: by sequence model
Member: Serine hydroxymethyltransferase, gene glyA (ECP_2552), UniProt Q0TET8, EC 2.1.2.1
  (6R)-5,10-methylene-5,6,7,8-tetrahydrofolate + glycine + H2O = (6S)-5,6,7,8-tetrahydrofolate + L-serine [RHEA:15481]
  Cofactors: pyridoxal 5'-phosphate
  Location: Cytoplasm
  Function: Catalyzes the reversible interconversion of serine and glycine with tetrahydrofolate (THF) serving as the one-carbon carrier. This reaction serves as the major source of one-carbon groups required for the biosynthesis of purines, thymidylate, methionine, and other important biomolecules. Also exhibits THF-independent aldolase activity toward beta-hydroxyamino acids, producing glycine and aldehydes, via a retro-aldol mechanism.
  Evidence for the pathway: by sequence model

Pathway: tetrahydrofolate interconversion (one-carbon metabolism) in Escherichia coli O6:K15:H31 (strain 536 / UPEC).
